# CEBPZ (CCAAT enhancer binding protein zeta)

Organism: Homo sapiens
Source: TRRUST v2
Content: regulatory links found by sentence-based text mining and checked by hand

Activated targets (1):
- APC (APC regulator of Wnt signaling pathway): PMID 15087381

Repressed targets (2):
- COL11A1 (collagen type XI alpha 1 chain): PMID 12805369
- MLH1 (mutL homolog 1): PMID 11704838

Targets, direction not stated (3):
- GZMB (granzyme B): PMID 9857074
- SOX9 (SRY-box transcription factor 9): PMID 15908194
- COL1A2 (collagen type I alpha 2 chain): PMID 8910550
